Chalcomycin biosynthetic gene cluster (DoBISCUIT) (part 1 of 2)

Organism: Streptomyces bikiniensis; strain NRRL 2737

Genes, in cluster order
- ORF1 (Chalc_00010, AY509120 1009-2, -): hypothetical protein(fragment). 5.4 hypothetical protein
- ORF2 (Chalc_00020, AY509120 1963-1121, -): hypothetical protein. 5.4 hypothetical protein
  note: similar to Streptomyces coelicolor SCO0451
  PMID 15561847: Chalcomycin biosynthesis gene cluster from Streptomyces bikiniensis: novel features of an unusual ketolide produced through expression of the chm polyketide synthase in Streptomyces fradiae. (Antimicrob Agents Chemother. , 2004) Curator's comment: Chalcomycin biosynthesis gene clusterに関する文献。 ORF2(280a.a.):hypothetical protein ORF2自体の機能実験は無し。
- ORF3 (Chalc_00030, AY509120 3889-3008, -): putative oxidoreductase. 5.1 general function
  note: putative oxidoreductase; similar to Streptomyces coelicolor SCO0299, Mycobacterium leprae ML0458, and Deinococcus radiodurans DR1890
  PMID 15561847: Chalcomycin biosynthesis gene cluster from Streptomyces bikiniensis: novel features of an unusual ketolide produced through expression of the chm polyketide synthase in Streptomyces fradiae. (Antimicrob Agents Chemother. , 2004) Curator's comment: Chalcomycin biosynthesis gene clusterに関する文献。 ORF3(293a.a.):oxidoreductase ORF3自体の機能実験は無し。 Related Reference ACC Q9X5G7 PmId PMID 10223939: Genes specific for the biosynthesis of clavam metabolites antipodal to clavulanic acid are clustered with the gene for clavaminate synthase 1 in Streptomyces clavuligerus. (Antimicrob Agents Chemother. , 1999) Curator's comment: 391st(Q9X5G7) 39%, 5e-38 Streptomyces clavuligerus ATCC 27064_cvm1 Putative aldo/keto reductase family 2 enzyme beta-lactamase inhibitorであるClavulanic acid 生合成に関与するclavaminate synthase 1 isoenzyme (CAS1)のシーケンス決定と特徴づけ。 cvm1はcas1のすぐ上流に存在しており、cvm1にapramycin resistance gene (apr) cassetteを変換して欠損株も作っている。cmvのアミノ酸配列はaldo and keto reductase family 2 enzymesに属するアミノ酸と相同性が見られた。 cvm1 mutant産物はHPLCによって確認され、clavam-2-carboxylate, clavaminic acid, 2-hydroxymethylclavamは検出されず、clavulanic acid産生のみが得られた。 Family/Domain FD IPR020471 Curator's comment: [IPR020471] Aldo/keto reductase subgroup (Family) function: oxidoreductase activity
- chmCIV (Chalc_00040, AY509120 5208-3991, -): putative NDP-hexose C-4 aminotransferase. D-chalcose; 2.3 modification addition of sugar moiety; EC 2.6.1.-
  note: predicted to participate with ChmCV in production of 4-deoxy in D-chalcose pathway; similar to EryCIV, OleN1
  PMID 15561847: Chalcomycin biosynthesis gene cluster from Streptomyces bikiniensis: novel features of an unusual ketolide produced through expression of the chm polyketide synthase in Streptomyces fradiae. (Antimicrob Agents Chemother. , 2004) Curator's comment: Chalcomycin biosynthesis gene clusterに関する文献。 chmCIV(405a.a.): 3,4-DH; D-chalcose pathway chmCIV自体の機能実験は行われておらず、erythromycinやpikromycin生合成経路におけるeryCIVやdesIとのホモログであることから、chmCVと共にNDP-chalcose生産のためのC-4におけるdeoxygenationへの関与が予測されている。 Related Reference ACC Q331S0 PmId PMID 17532307: Enzymatic synthesis of dTDP-4-amino-4,6-dideoxy-D-glucose using GerB (dTDP-4-keto-6-deoxy-D-glucose aminotransferase). (Carbohydr Res. , 2007) Curator's comment: 2nd(Q331S0) 93%, 0.0 Streptomyces sp. KCTC 0041BP_gerB 3,4-dehydratase-like protein Streptomyces sp., GERI-155 = Streptomyces sp. KCTC 0041BP 5つの酵素がglucose-1-phosphate and TMPから大規模にdTDP-4-amino-4,6-dideoxy-D-glucoseを合成するために使用された。 GerB (dTDP-4-keto-6-deoxy-D-glucose aminotransferase)はdTDP-4-keto-6-deoxy-D-glucoseからのdTDP-4-amino-4,6-dideoxy-D-glucoseの酵素的合成において使用された。 ACC Q9ZGH0 NITE Pikro_00160 PmId PMID 17630700: Molecular architecture of DesI: a key enzyme in the biosynthesis of desosamine. (Biochemistry. , 2007) Curator's comment: 9th(Q9ZGH0) 64%, 1e-145 Streptomyces venezuelae_desI [DoBISCUIT]putative NDP-hexose C-4 aminotransferase PLP-dependent aminotransferase_DesIのX線結晶構造解析。 DesIをその反応産物であるdTDP-4-amino-4,6-dideoxyglucoseとの複合体で解析。 DesIと同様に産物のdideoxyglucosyl基とタンパクとの間の水素結合相互作用がないHelicoba
- chmCI (Chalc_00050, AY509120 6118-5339, -): putative NDP-hexose O-methyltransferase. D-chalcose; 2.3 modification addition of sugar moiety; EC 2.1.1.-
  note: similar to SpnH
  PMID 15561847: Chalcomycin biosynthesis gene cluster from Streptomyces bikiniensis: novel features of an unusual ketolide produced through expression of the chm polyketide synthase in Streptomyces fradiae. (Antimicrob Agents Chemother. , 2004) Curator's comment: Chalcomycin biosynthesis gene clusterに関する文献。 chmCI(259a.a.): O-methyltransferase; D-chalcose pathway chmCI 自体の機能実験は行われておらず、spinosynのrhamnose precursorのO methylationに関与するspnHとの相同性の高さより、NDP-4,6-dideoxy-D-glucoseの3-O-methylationを触媒し、NDP-chalcoseを生じると予想している。 Related Reference ACC Q9ALM9 NITE Spino_00140 PmId PMID 20158237: Biosynthesis of spinosyn in Saccharopolyspora spinosa: synthesis of permethylated rhamnose and characterization of the functions of SpnH, SpnI, and SpnK. (J Am Chem Soc. , 2010) Curator's comment: 6th(Q9ALM9) 59%, 6e-79 Saccharopolyspora spinosa_spnH [Spino_00140]rhamnose 4'-O-methyltransferase rhamnose methyltransferasesとされるSpnH, SpnI, and SpnKの機能検証、そのpermethylation過程の役割を確認。 SpnH, SpnI, and SpnK がそれぞれrhamnose 4'-, 2'-, and 3'-O-methyltransferaseであることが確立された。 これらの共通した基質は、rhamnoseが付加されたaglyconeである。 また、SpnI→SpnK→SpnHという順番で働くこともわかっている。 ACC Q9AJU0 NITE Ello_00200 PmId PMID 11376004: Deoxysugar methylation during biosynthesis of the antitumor polyketide elloramycin by Streptomyces olivaceus. Characterization of three methyltransferase genes. (J Biol Chem. , 2001) Curator's comment: 8th(Q9AJU0) 59%, 3e-76 Streptomyces olivaceus_elmMIII O-methyltransferase III(Rhamnose C4'-methyltransferase) Elloramycin biosynt
- chmCV (Chalc_00060, AY509120 7696-6239, -): putative SAM-dependent NDP-hexose C-4 deaminase. D-chalcose; 2.3 modification addition of sugar moiety
  note: predicted to participate with ChmCIV in production of 4-deoxy in D-chalcose pathway; similar to EryCV, NbmJ and DesII
  PMID 15561847: Chalcomycin biosynthesis gene cluster from Streptomyces bikiniensis: novel features of an unusual ketolide produced through expression of the chm polyketide synthase in Streptomyces fradiae. (Antimicrob Agents Chemother. , 2004) Curator's comment: Chalcomycin biosynthesis gene clusterに関する文献。 chmCV(485a.a.): D-chalcose pathway chmCV 自体の機能実験は行われておらず、erythromycinやpikromycin生合成経路におけるeryCVやdesIIとのホモログであることから、chmCIVと共にNDP-chalcose生産のためのC-4におけるdeoxygenationへの関与が予測されている。 詳細な機能は不明の模様。 Related Reference ACC Q9ZGH1 NITE Pikro_00150 PmId PMID 19746907: Characterization and mechanistic studies of DesII: a radical S-adenosyl-L-methionine enzyme involved in the biosynthesis of TDP-D-desosamine. (J Am Chem Soc. , 2009) PMID 20121093: Stoichiometry of the redox neutral deamination and oxidative dehydrogenation reactions catalyzed by the radical SAM enzyme DesII. (J Am Chem Soc. , 2010) PMID 23329328: EPR-kinetic isotope effect study of the mechanism of radical-mediated dehydrogenation of an alcohol by the radical SAM enzyme DesII. (Proc Natl Acad Sci U S A. , 2013) Curator's comment: 5th(Q9ZGH1) 76%, 0.0 Streptomyces venezuelae_desII [DoBISCUIT]SAM-dependent NDP-hexose C-4 deaminase/C-3 dehydrogenase [PMID: 19746907](2009) desosamine生合成において、DesIIはdTDP-4-amino-4,6-dideoxy-D-glucose → dTDP-3-keto-4,6-dideoxy-D-glucose への変換を担う。 DesIIはradical S-adenosyl-L-methionine(SAM) enzyme superfamilyのメンバーである。 いくつかのhexoseのC-3, C-4での反応を触媒でき、C-4でのamino基はredox neutral deamination reactionを、C-4でのh
- chmR (Chalc_00070, AY509120 10271-7761, -): putative beta-glucosidase. extracellular reactivation; 4.4 resistance; EC 3.2.1.21
  note: possible extracellular reactivator of chalcomycin; similar to EryBI, OleR, DesR, NbmF, ORF30 lankamycin cluster
  PMID 15561847: Chalcomycin biosynthesis gene cluster from Streptomyces bikiniensis: novel features of an unusual ketolide produced through expression of the chm polyketide synthase in Streptomyces fradiae. (Antimicrob Agents Chemother. , 2004) Curator's comment: Chalcomycin biosynthesis gene clusterに関する文献。 chmR(836a.a.): beta-glucosidase, extracellular reactivator of chalcomycin chmR 自体の機能実験は行われておらず、oleandomycin biosynthetic gene clusterのoleRとの相同性より、機能を推定している。 Related Reference ACC Q9ZGH5 NITE Pikro_00110 PmId PMID 9770448: A gene cluster for macrolide antibiotic biosynthesis in Streptomyces venezuelae: architecture of metabolic diversity. (Proc Natl Acad Sci U S A. , 1998) PMID 14674753: Beta-glucosylation as a part of self-resistance mechanism in methymycin/pikromycin producing strain Streptomyces venezuelae. (Biochemistry. , 2003) Curator's comment: 6th(Q9ZGH5) 59%, 0.0 Streptomyces venezuelae_desR [Pikro_00110]beta-glucosidase -- [PMID: 9770448](1998) 12員環骨格を持つMethymycin and Neomethymycinと、14員環骨格を持つNarbomycin and Pikromycinの生合成で共有されるclusterの同定。 DesR: beta-Glucosidase (involved in resistance mechanism) 細菌の自己防衛のためのdrug inactivation-reactivation cycleに関連することが示されている。 Ref23←titleのみ, pubmedにない。 Biosynthesis of Desosamine: Molecular Evidence Suggesting beta-Glucosylation as a Self-Resistance Mechanism in Methymycin/Neomethymycin Producing Strain, Streptomyces venezuelae. J. Am. Chem. Soc./1998 -- [PMID: 14674753](2003)abstract desRの破壊により、生物学的に不活性なglucosylated methymycin/neomethy
- chmPII (Chalc_00080, AY509120 11511-10306, -): putative epoxidase putative cytochrome P450. 3.3 modification reduction
  note: putative macrolide C12,C13-epoxidase; similar to MycG, LnmZ
  PMID 15561847: Chalcomycin biosynthesis gene cluster from Streptomyces bikiniensis: novel features of an unusual ketolide produced through expression of the chm polyketide synthase in Streptomyces fradiae. (Antimicrob Agents Chemother. , 2004) Curator's comment: Chalcomycin biosynthesis gene clusterに関する文献。 chmPII(401a.a.): P450; 12,13-epoxidase chmPII自体の機能実験は行われていないが、chalcomycin生産の最終段階の酸化反応(12,13-epoxidasion)にchmPI(C-8 hydroxylation)と共に関与しているとされている。 Related Reference ACC Q331R6 PmId PMID 21069297: Identification and characterization of gerPI and gerPII involved in epoxidation and hydroxylation of dihydrochalcolactone in Streptomyces species KCTC 0041BP. (Arch Microbiol. , 2011) Curator's comment: 3rd(Q331R6) 91%, 0.0 Streptomyces sp. KCTC 0041BP_gerPI Cytochrome P-450 dihydrochalcomycin生合成clusterにある3つのCYP450のうち、gerPI, PII の特徴づけ。 gerPI の破壊は主に12,13-de-epoxydihydrochalcomycinを蓄積した。 gerPII の破壊は8-dehydroxy-12,13-de-epoxydihydrochalcomycinを蓄積した。 よって、GerPII がC-8でのhydroxylationを、続いてGerPI がC(12)-C(13) positionでのepoxidationを触媒する。
- chmPI (Chalc_00090, AY509120 12772-11549, -): putative cytochrome P450. C-8 hydroxylate; 3.3 modification reduction
  note: putative macrolide C8-hydroxylase; similar to OleP
  PMID 15561847: Chalcomycin biosynthesis gene cluster from Streptomyces bikiniensis: novel features of an unusual ketolide produced through expression of the chm polyketide synthase in Streptomyces fradiae. (Antimicrob Agents Chemother. , 2004) Curator's comment: Chalcomycin biosynthesis gene clusterに関する文献。 chmPI(407a.a.): P450; C-8 hydroxylase chmPI自体の機能実験は行われていないが、chalcomycin生産の最終段階において、C-8 hydroxylationに関与しているとされている。 Related Reference ACC Q331R5 PmId PMID 21069297: Identification and characterization of gerPI and gerPII involved in epoxidation and hydroxylation of dihydrochalcolactone in Streptomyces species KCTC 0041BP. (Arch Microbiol. , 2011) Curator's comment: 3rd(Q331R5) 93%, 0.0 Streptomyces sp. KCTC 0041BP_gerPII Cytochrome P-450 dihydrochalcomycin生合成clusterにある3つのCYP450のうち、gerPI, PII の特徴づけ。 gerPI の破壊は主に12,13-de-epoxydihydrochalcomycinを蓄積した。 gerPII の破壊は8-dehydroxy-12,13-de-epoxydihydrochalcomycinを蓄積した。 よって、GerPII がC-8でのhydroxylationを、続いてGerPI がC(12)-C(13) positionでのepoxidationを触媒する。
- chmI (Chalc_00100, AY509120 13610-12762, -): putative type II thioesterase. type II thioesterase; 1.4 Other
  note: similar to TylO, Streptomyces avermitilis SAV407 PteH
  PMID 15561847: Chalcomycin biosynthesis gene cluster from Streptomyces bikiniensis: novel features of an unusual ketolide produced through expression of the chm polyketide synthase in Streptomyces fradiae. (Antimicrob Agents Chemother. , 2004) Curator's comment: Chalcomycin biosynthesis gene clusterに関する文献。 chmI(282a.a.): thioesterase (TEII family) chmI自体の機能実験は行われておらず、論文中ではTable 2.以外での記載は無し。 Related Reference ACC Q9ZGI1 NITE Pikro_00070 PmId PMID 9770448: A gene cluster for macrolide antibiotic biosynthesis in Streptomyces venezuelae: architecture of metabolic diversity. (Proc Natl Acad Sci U S A. , 1998) PMID 10421766: Elucidating the mechanism of chain termination switching in the picromycin/methymycin polyketide synthase. (Chem Biol. , 1999) PMID 10676969: Alternative modular polyketide synthase expression controls macrolactone structure. (Nature. , 2000) PMID 10713461: Genetic architecture of the polyketide synthases for methymycin and pikromycin series macrolides. (Gene. , 2000) PMID 11223265: The Streptomyces venezuelae pikAV gene contains a transcription unit essential for expression of enzymes involved in glycosylation of narbonolide and 10-deoxymethynolide. (Gene. , 2001) PMID 12368286: Biochemical evidence for an editing role of thioesterase II in the biosynthesis of the polyketide pikromycin. (J Biol Chem. , 2002) Curator's comment: BLAST id47% Streptomyces venezuelae_pikAV [Pikro_00070]type II thioesterase --- [PMID: 9770448](1998) 12員環骨格を持つMethymycin and Neomethym
- chmAII (Chalc_00110, AY509120 14602-13631, -): putative dTDP-glucose 4,6-dehydratase. 6-deoxy-D-allose (D-mycinose) D-chalcose; 2.3 modification addition of sugar moiety; EC 4.2.1.46
  note: similar to Streptomyces avermitilis SAV946 AveBII, ORF4 of the tylosin cluster
  PMID 15561847: Chalcomycin biosynthesis gene cluster from Streptomyces bikiniensis: novel features of an unusual ketolide produced through expression of the chm polyketide synthase in Streptomyces fradiae. (Antimicrob Agents Chemother. , 2004) Curator's comment: Chalcomycin biosynthesis gene clusterに関する文献。 chmAII(323a.a.): TDP-glucose 4,6-DH chmAII自体の機能実験は行われていないが、D-chalocose, D-mycinoseを生産する際の共通の中間体であるNDP-4-keto-6-deoxy-D-glucoseを生産する際にNDP-glucose → NDP-4-keto-6-deoxy-D-glucoseの反応を司るとの記載がある。 Related Reference ACC Q54116 PmId PMID 7883182: Cloning of the genes encoding thymidine diphosphoglucose 4,6-dehydratase and thymidine diphospho-4-keto-6-deoxyglucose 3,5-epimerase from the erythromycin-producing Saccharopolyspora erythraea. (Gene. , 1995) Curator's comment: <dTDP-glucose 4,6-dehydratase (gdh), Saccharopolyspora erythraea, BLAST 11; id=66%> Saccharopolyspora erythraeaより、diphospho (TDP)-glucose 4,6-dehydratase (gdh) の遺伝子をクローニングして、E. coliで発現させて活性を確認している。
- chmAI (Chalc_00120, AY509120 15562-14645, -): putative glucose-1-phosphate thymidylyltransferase putative dTDP-glucose synthase. 6-deoxy-D-allose (D-mycinose) D-chalcose; 2.3 modification addition of sugar moiety; EC 2.7.7.24
  note: similar to DesIII
  PMID 15561847: Chalcomycin biosynthesis gene cluster from Streptomyces bikiniensis: novel features of an unusual ketolide produced through expression of the chm polyketide synthase in Streptomyces fradiae. (Antimicrob Agents Chemother. , 2004) Curator's comment: Chalcomycin biosynthesis gene clusterに関する文献。 chmAI(305a.a.): TDP-glucose synthase chmAI 自体の機能実験は行われていないが、D-chalocose, D-mycinoseを生産する際の共通の中間体であるNDP-4-keto-6-deoxy-D-glucoseを生産する際にglucose-1-phosphate → NDP-glucoseの反応を司るとの記載がある。 Related Reference ACC Q331R2 PmId PMID 15179042: Cloning and expression of the glucose-1-phosphate thymidylyltransferase gene (gerD) from Streptomyces sp. GERI-155. (Mol Cells. , 2004) Curator's comment: 2nd(Q331R2) 97%, 1e-163 Streptomyces sp. KCTC 0041BP_gerD Glucose-1-phosphate thymidylyltransferase (EC 2.7.7.24) Streptomyces sp., GERI-155 = Streptomyces sp. KCTC 0041BP gerDをE.coliで発現、精製、機能確認。 GerDはglucose-1-phosphate thymidylyltransferase活性を持ち、reversible bimolecular group transfer reactionを触媒する。 正反応はdTTP and alpha-D-glucose-1-phosphateの組み合わせで最高の活性を示す。 逆反応はdTDP-D-glucose and pyrophosphateに高く特異的であった。 ACC Q9AGY4 PmId PMID 12147463: Homologs of the Rml enzymes from Salmonella enterica are responsible for dTDP-beta-L-rhamnose biosynthesis in the gram-positive thermophile Aneurinibacillus thermoaerophilus DSM 10155. (Appl Environ Microbiol. , 2002) Curator's comment: 36th(Q9AGY4) 59%, 4e-98 Aneurinibacillus thermoaerophilus_rmlA Glucose-1-phosphate thymidylyltransferase(EC 2.7.7.24) Aneurinibacill
- chmJ (Chalc_00130, AY509120 16459-15869, -): dTDP-4-keto-6-deoxy-D-glucose 3-epimerase. 6-deoxy-D-allose (D-mycinose); 2.3 modification addition of sugar moiety; EC 5.1.3.27
  note: similar to TylJ
  PMID 15561847: Chalcomycin biosynthesis gene cluster from Streptomyces bikiniensis: novel features of an unusual ketolide produced through expression of the chm polyketide synthase in Streptomyces fradiae. (Antimicrob Agents Chemother. , 2004) PMID 23116432: Structural and functional studies on a 3'-epimerase involved in the biosynthesis of dTDP-6-deoxy-D-allose. (Biochemistry. , 2012) Curator's comment: [PMID:15561847](2004) Chalcomycin biosynthesis gene clusterに関する文献。 chmJ(196a.a.): 3-epimerase; 6-deoxy-D-allose pathway chmJ 自体の機能実験は行われていないが、TylJとの相同性より機能を推定している模様。 --- [PMID:23116432](2012) abstract ChmJのcombined structural and functional study. ChmJがこれまで報告されていたようにdTDP-4-keto-6-deoxyglucose → dTDP-4-keto-6-deoxyalloseへの変換をする3'-epimeraseとして機能することを1H NMRを使って実証している。 dTDP-quinovoseと複合体を形成したChmJとapoenzymeの構造解析も実施。 Related Reference ACC Q331R1 PmId PMID 15049360: Cloning, expression, and biological function of a dTDP-deoxyglucose epimerase (gerF) gene from Streptomyces sp. GERI-155. (Biotechnol Lett. , 2004) PMID 17053005: Biosynthesis of dTDP-6-deoxy-beta-D-allose, biochemical characterization of dTDP-4-keto-6-deoxyglucose reductase (GerKI) from Streptomyces sp. KCTC 0041BP. (Glycobiology. , 2007) Curator's comment: 3rd(Q331R1) 95%, 1e-106 Streptomyces sp. KCTC 0041BP_gerF NDP-hexose-3-epimerase --- [PMID:15049360](2004) Streptomyces sp. GERI-155 = Streptomyces sp. KCTC 0041BP dTDP-deoxyglucose epimerase geneをコードすると思われるgerFをE.coliで発現、精製、機能確認。 精製された酵素はdTDP-4-keto-6-deoxyglucoseから
- chmMII chmF (Chalc_00140, AY509120 17290-16523, -): putative hexose C-3'' O-methyltransferase. D-mycinose; 2.3 modification addition of sugar moiety; EC 2.1.1.-
  note: member of O-methyltransferase homology family, including TylF
  PMID 15561847: Chalcomycin biosynthesis gene cluster from Streptomyces bikiniensis: novel features of an unusual ketolide produced through expression of the chm polyketide synthase in Streptomyces fradiae. (Antimicrob Agents Chemother. , 2004) Curator's comment: Chalcomycin biosynthesis gene clusterに関する文献。 論文中ではchmMIIでは無く、chmFとなっている。 chmF(255a.a.): 3-O-methyltransferase; D-mycinose pathway chmF 自体の機能実験は行われていないが、TylFとの相同性より3-O-methyltransferaseとして、同じくmethyltransferaseとして機能すると推定しているchmEと共に、5-O-chalcosyl-20-O-(6-deoxyallosyl)-macrolactoneより5-O-chalcosyl-20-O-mycinosyl-macrolactoneを生じると提唱している。 Related Reference ACC Q49492 PmId PMID 8163162: A gene encoding mycinamicin III O-methyltransferase from Micromonospora griseorubida. (Gene. , 1994) PMID 19415708: Functional analysis of MycE and MycF, two O-methyltransferases involved in the biosynthesis of mycinamicin macrolide antibiotics. (Chembiochem. , 2009) Curator's comment: BLAST id68% Micromonospora griseorubida_mycF Mycinamicin III 3''-O-methyltransferase -- [PMID: 8163162](1994) macrocin O-methyltransferase (tylF gene product)と相同性の高い遺伝子をacZ promoteを付けてE. coliで発現させたところ、IPTG誘導下でのみmycinamicin III (MIII) O-methyltransferase (MOMT) activity を確認し、その遺伝子をmycFとしている。 -- [PMID: 19415708](2009) mycinamicin生合成における2つのO-methyltransferase、MycE と MycFの機能を解析している。 mycE, mycFそれぞれの遺伝子をHis-tagを付けてE. coliで発現させて精製し、各々の機能を調べている。 各酵素はS-adenosyl-L-methionine (SAM)-dependent deoxysugar methyltransferaseであることが確認された。MycEの最適反応には、MycFよりも明白にMg(2+)が必要。 MycE → ag
- chmHI (Chalc_00150, AY509120 17551-18813, +): cytochrome P450. C-20 hydroxylate; 3.3 modification reduction
  note: putative macrolide C20-hydroxylase; similar to TylF
  PMID 15561847: Chalcomycin biosynthesis gene cluster from Streptomyces bikiniensis: novel features of an unusual ketolide produced through expression of the chm polyketide synthase in Streptomyces fradiae. (Antimicrob Agents Chemother. , 2004) PMID 15489173: Production of hybrid 16-membered macrolides by expressing combinations of polyketide synthase genes in engineered Streptomyces fradiae hosts. (Chem Biol. , 2004) Curator's comment: [PMID:15561847](2004) Chalcomycin biosynthesis gene clusterに関する文献。 chmHI(420a.a.): P450; C20 hydroxylase chmHI 自体の機能実験は行われていないが、TylHIとの相同性よりP450として、chmHIIにエンコードされているferredoxinと共にmacrolactoneのC-20のhydroxylationに関与するとしている。 -- [PMID:15489173](2004) cluster論文と同じ著者ら。 内容から判断してchmH=chmHI chmHに関する引用論文は上記cluster論文。 tylosin PKSは不活化されているがPKS後修飾genesは保存のあるS.fradiae由来株で、chalcomycinとspiramycinのPKS hybridを発現して得た化合物はC-4にmethoxy基あり。これがあると、C-14のmethyl基をhydroxylationするTylHの働きが非効率。しかし、TylH homologであるChmHは効率的なhydroxylationをもたらすことができる。 Related Reference ACC B3XWK3 PmId PMID 18640605: Increase in pladienolide D production rate using a Streptomyces strain overexpressing a cytochrome P450 gene. (J Biosci Bioeng. , 2008) Curator's comment: <Cytochrome P450 monooxygenase (psmA), Streptomyces sp. A-1544, BLAST 12; id=48%> Streptomyces sp. A-1544にpladienolide B 16-hydroxylaseをエンコードするpsmAを過剰発現させると、pladienolide B より pladienolide Dへの変換が15倍高くなることを示している。また、この変換にはpsmAの下流のferredoxinをエンコードするpsmBの産物が必要であることが示されている。
- chmHII (Chalc_00160, AY509120 18831-19052, +): putative ferredoxin. 4.5 electron carrier
  note: similar to TylHII
  PMID 15561847: Chalcomycin biosynthesis gene cluster from Streptomyces bikiniensis: novel features of an unusual ketolide produced through expression of the chm polyketide synthase in Streptomyces fradiae. (Antimicrob Agents Chemother. , 2004) Curator's comment: Chalcomycin biosynthesis gene clusterに関する文献。 chmHII(73a.a.): P450; C20 hydroxylase chmHII自体の機能実験は行われていないが、TylHIIとの相同性よりferredoxinとして、chmHIにエンコードされているP450と共にmacrolactoneのC-20のhydroxylationに関与するとしている。 Related Reference ACC B3XWK4 PmId PMID 18640605: Increase in pladienolide D production rate using a Streptomyces strain overexpressing a cytochrome P450 gene. (J Biosci Bioeng. , 2008) Curator's comment: <Ferredoxin (psmB), Streptomyces sp. A-1544, BLAST 25; id=41%> Streptomyces sp. A-1544にpladienolide B 16-hydroxylaseをエンコードするpsmAを過剰発現させると、pladienolide B より pladienolide Dへの変換が15倍高くなることを示している。また、この変換にはpsmAの下流のferredoxinをエンコードすると予想されるpsmBの産物が必要であることが示されている。 ACC P46797 PmId PMID 8168477: Sequence, assembly and evolution of a primordial ferredoxin from Thermotoga maritima. (EMBO J. , 1994) PMID 8939753: Small structural changes account for the high thermostability of 1[4Fe-4S] ferredoxin from the hyperthermophilic bacterium Thermotoga maritima. (Structure. , 1996) PMID 8647119: An NMR-derived model for the solution structure of oxidized Thermotoga maritima 1[Fe4-S4] ferredoxin. (Eur J Biochem. , 1996) Curator's comment: <Ferredoxin (fdx), Thermotoga maritima, BLAST 65; id=40%> Thermotoga maritimaにおいて、ferredoxinの遺伝子をE. coliにクロー
- chmD (Chalc_00170, AY509120 19049-20029, +): putative dTDP-4-keto-6-deoxy-D-allose C-4 ketoreductase. 6-deoxy-D-allose (D-mycinose); 2.3 modification addition of sugar moiety
  note: similar to TylD and MydI
  PMID 15561847: Chalcomycin biosynthesis gene cluster from Streptomyces bikiniensis: novel features of an unusual ketolide produced through expression of the chm polyketide synthase in Streptomyces fradiae. (Antimicrob Agents Chemother. , 2004) Curator's comment: Chalcomycin biosynthesis gene clusterに関する文献。 chmD(326a.a.): 4-ketoreductase; 6-deoxy-D-allose pathway chmD自体の機能実験は行われていないが、TylDとの相同性より4-ketoreductaseとしてNDP-6-deoxy-D-alloseの生成に関与しているとしている。 Related Reference ACC Q331Q7 PmId PMID 17053005: Biosynthesis of dTDP-6-deoxy-beta-D-allose, biochemical characterization of dTDP-4-keto-6-deoxyglucose reductase (GerKI) from Streptomyces sp. KCTC 0041BP. (Glycobiology. , 2007) Curator's comment: <Hexose-4-ketoreductase (gerK1), Streptomyces sp. KCTC 0041BP, BLAST 2; id=93%> gerK1の遺伝子をE. coliで発現させて、その機能を調べている。 dTDP-4-keto-6-deoxy-D-alloseの4-keto carbonを、C3 positionのhydroxyl groupがaxial configurationの時のみreductionすることが示されている。 GerF (dTDP-4-keto-6-deoxyglucose 3-epimerase)存在下で以下の反応を司る。 dTDP-4-keto-6-deoxyglucose → dTDP-6-deoxy-b-D-allose